KRT31: innate immunity interactions
Curated in InnateDB. Organism: Homo sapiens.

- AES interacts with KRT31 (physical association). two hybrid, PMID 25416956
- ALDH3B1 interacts with KRT31 (physical association). two hybrid, PMID 25416956
- AQP1 interacts with KRT31 (physical association). two hybrid, PMID 25416956
- AQP5 interacts with KRT31 (physical association). two hybrid, PMID 25416956
- BTC interacts with KRT31 (physical association). two hybrid, PMID 25416956
- BYSL interacts with KRT31 (physical association). two hybrid, PMID 25416956
- KRT31 interacts with TLR9 (physical association). unspecified method, PMID 17353931
- SLC25A6 interacts with KRT31 (physical association). two hybrid, PMID 25416956